# Dibenzothiophene + Reduced FMN + Oxygen <=> Dibenzothiophene-5-oxide + FMN + H2O
KEGG reaction R11161

[Equation]
Dibenzothiophene + Reduced FMN + Oxygen <=> Dibenzothiophene-5-oxide + FMN + H2O

[Compounds]
H2O (C00001, H2O)
Oxygen (C00007, O2)
FMN (C00061, C17H21N4O9P)
Reduced FMN (C01847, C17H23N4O9P)
Dibenzothiophene (C20125, C12H8S)
Dibenzothiophene-5-oxide (C21149, C12H8OS)

[Substrate-product pairs]
FMN / Reduced FMN (RC00126)
Dibenzothiophene / Dibenzothiophene-5-oxide (RC03378)

[Enzymes]
dibenzothiophene monooxygenase (EC 1.14.14.21)

[Comment]
the first step of two-step reaction (see R11163, R11161+R11162)

[Cross-references]
RHEA: 49079
